IMPDH2 assembly and filaments’ role in guanine nucleotide regulation
Cryo-EM structures demonstrate human IMPDH2 filament assembly tunes allosteric regulation. Matthew C Johnson, et al. eLife. 2020;9:e53243. PMC7018514, F6

(A) Filament assemble when octamer interactions are stabilized by ATP binding to the regulatory domain (pink), and the N-terminal residues (blue) are released by flattening of the catalytic tetramer (green). Filament assembly interactions stabilize the flat conformation. (B) GTP binding stabilizes an inhibited, compressed conformation. Filament is less sensitive to GTP-induced compression, maintaining a population of octamers in mixed activity states. Filaments in the fully compressed GTP-bound state are strained, which promotes disassembly that is inhibited by substrate IMP binding. (C) The equilibrium in (B) explains the different cellular conditions in which IMPDH polymerization occurs. (i) Under homeostatic conditions IMPDH2 is dispersed and activity is regulated by GTP binding to octamers, which balances low levels of de novo synthesis between adenine and guanine pathways. ii) When guanine nucleotides are depleted the equilibrium shifts toward filaments. iii) Proliferative signaling can directly shift the equilibrium toward filaments, where higher flux is maintained through the guanine pathway under elevated GTP concentrations due to reduced sensitivity of the filaments to GTP inhibition (dashed line).
